MNXR102073: Na+/K+ exchanging ATPase

Reaction: H(+) [side 1] + 3 Na(+) [side 2] + ADP [side 1] + 2 K(+) [side 1] + phosphate [side 1] = 3 Na(+) [side 1] + ATP [side 1] + 2 K(+) [side 2] + H2O [side 1]
Mass and charge balanced. Transport between compartments.
EC numbers: 3.6.3.9 (Transferred entry: 7.2.2.13); 7.2.2.13 (Na(+)/K(+)-exchanging ATPase); 7.2.2.l

The same reaction in each source database:
- BiGG NaKt (Na+/K+ exchanging ATPase): ADP C10H12N5O10P2 [cytosol] + H+ [cytosol] + 2 Potassium [cytosol] + Phosphate [cytosol] + 3 Sodium [extracellular] = ATP C10H12N5O13P3 [cytosol] + H2O H2O [cytosol] + 3 Sodium [cytosol] + 2 Potassium [extracellular]
- MetaCyc 3.6.3.9-RXN: 2 K+ [outside] + 3 Na+ [inside] + H2O [inside] + ATP [inside] => 2 K+ [inside] + 3 Na+ [outside] + phosphate [inside] + ADP [inside] + H+ [inside]
- ModelSEED rxn18910 (Sodium pump; 3.6.3.9-RXN.ce; ATP phosphohydrolase (Na+/K+-exchanging); Na(+)/K(+) ATPase; Na(+)/K(+)-exchanging ATPase; Na+/K+-exchanging ATPase; Na,K-activated ATPase; Sodium/potassium-transporting ATPase): H2O [inside] + ATP [inside] + 2 K+ [outside] + 3 Na+ [inside] = ADP [inside] + Phosphate [inside] + H+ [inside] + 2 K+ [inside] + 3 Na+ [outside]
